A lipid-related gene of Macaca mulatta (LIPID MAPS Proteome Database).

EC Number: 3.1.4.12
Catalytic Activity: Sphingomyelin + H(2)O = N-acylsphingosine + phosphocholine.
Function: Converts sphingomyelin to ceramide.
Similarity: Belongs to the acid sphingomyelinase family.
KEGG pathways: Lysosome; Metabolic pathways; Sphingolipid metabolism
GO function: sphingomyelin phosphodiesterase activity (IEA)
GO process: ceramide biosynthetic process (IEA); negative regulation of MAP kinase activity (IEA); positive regulation of protein dephosphorylation (IEA); sphingomyelin catabolic process (IEA); termination of signal transduction (IEA)
GO component: extracellular vesicular exosome (IEA)
Domains: Calcineurin-like phosphoesterase domain, apaH type; Metallo-dependent phosphatase-like; Saposin B; Saposin-like; Sphingomyelin phosphodiesterase

Name of this entry: SMPD1, sphingomyelin phosphodiesterase 1, acid lysosomal (Macaca mulatta).